Protein: FKBP1A (FKBP prolyl isomerase 1A)
Species: Homo sapiens
Database: PhosphoSitePlus regulatory sites
Protein type: EC 5.2.1.8; Isomerase
UniProt: P62942

Modified sites with a known effect (3):
- K35 ubiquitylation: TGMLEDGkKFDSSRD | domain FKBP_C | function: protein conformation | note: Partially unfolded but not aggregated drives FKBP12 ubiquitylation at the proteasome | PMID 31375563
- K48 ubiquitylation: RDRNKPFkFMLGKQE | domain FKBP_C | function: protein conformation | note: Partially unfolded but not aggregated drives FKBP12 ubiquitylation at the proteasome | PMID 31375563
- K53 ubiquitylation: PFKFMLGkQEVIRGW | domain FKBP_C | function: protein conformation | note: Partially unfolded but not aggregated drives FKBP12 ubiquitylation at the proteasome | PMID 31375563
